3,4-dihydroxyphthalate decarboxylase
Rhea reaction RHEA:18601

Enzyme classification: EC 4.1.1.69, 3,4-dihydroxyphthalate decarboxylase
Equation: 3,4-dihydroxyphthalate + H(+) = 3,4-dihydroxybenzoate + CO2
Left side:
- 3,4-dihydroxyphthalate [3,4-dihydroxyphthalate(2−)]: CHEBI:58137; formula C8H4O6, charge -2; SMILES O=C([O-])c1ccc(O)c(O)c1C(=O)[O-]
- H(+) [hydron]: CHEBI:15378; formula H, charge 1; SMILES [H+]
Right side:
- 3,4-dihydroxybenzoate: CHEBI:36241; formula C7H5O4, charge -1; SMILES O=C([O-])c1ccc(O)c(O)c1
- CO2 [carbon dioxide]: CHEBI:16526; formula CO2, charge 0; SMILES O=C=O
Reaction SMILES (left to right): O=C([O-])C1=C(C(=O)[O-])C(O)=C(O)C=C1.[H+]>>O=C([O-])C1=CC(O)=C(O)C=C1.O=C=O
Status: approved, chemically balanced.
Gene Ontology function: GO:0047556 3,4-dihydroxyphthalate decarboxylase activity
Cross-references: MetaCyc 34-DIHYDROXYPHTHALATE-DECARBOXYLASE-RXN; KEGG R01634

Enzymes curated in Swiss-Prot (3 proteins, 3 organisms):
- Arthrobacter keyseri: phtC, 3,4-dihydroxyphthalate decarboxylase (Q9AGK2; physiological direction left-to-right; experimental; PMID:11371533, PMID:7085570)
- Terrabacter sp. (strain DBF63): phtC, 3,4-dihydroxyphthalate decarboxylase (Q93UV7; physiological direction left-to-right; experimental; PMID:12658514)
- Rhodococcus jostii (strain RHA1): padC1, 3,4-dihydroxyphthalate decarboxylase (Q0RWC9; physiological direction left-to-right; by similarity)

Literature: PMID:7085570
